rtn4a (ZFIN:ZDB-GENE-030710-1)
Organism: Danio rerio
Type: Gene Ontology causal activity model

Annotated activities:
- rtn4a acts causally upstream of or within sprouting angiogenesis [mutant phenotype: PMID 20813898]
- rtn4a acts causally upstream of or within camera-type eye development [mutant phenotype: PMID 24755266]
- rtn4a acts causally upstream of or within posterior lateral line neuromast deposition [genetic interaction: PMID 24466042]
- rtn4a acts causally upstream of or within posterior lateral line development [genetic interaction: PMID 24466042]
- rtn4a acts causally upstream of or within optic nerve development [mutant phenotype: PMID 24755266]
- rtn4a acts causally upstream of or within brain development [mutant phenotype: PMID 24755266]
- rtn4a acts causally upstream of or within mesenchymal to epithelial transition [genetic interaction: PMID 28701377]
- rtn4a acts causally upstream of or within neuromast development [mutant phenotype: PMID 24755266]
- rtn4a acts causally upstream of or within axon guidance [mutant phenotype: PMID 19041397]
- rtn4a acts causally upstream of or within somite development [genetic interaction: PMID 28701377]
- rtn4a acts causally upstream of or within peripheral nervous system neuron axonogenesis [mutant phenotype: PMID 19041397]
- rtn4a acts causally upstream of or within axonogenesis [direct assay: PMID 20007473]
- rtn4a has protein binding; input rtn4rl2a [physical interaction: PMID 24466042]
- rtn4a has protein binding; input rtn4r [physical interaction: PMID 24466042]
- rtn4a has protein binding; input rtn4rl2b [physical interaction: PMID 24466042]